A lipid-related gene of Drosophila melanogaster (LIPID MAPS Proteome Database).

GO function: phosphatidylinositol N-acetylglucosaminyltransferase activity (IEA)
GO process: GPI anchor biosynthetic process (IEA); neuron projection morphogenesis (IMP); phagocytosis (IMP); regulation of Golgi to plasma membrane protein transport (IMP); rhabdomere membrane biogenesis (IMP)
GO component: integral component of membrane (IEA)
Domains: Phosphatidylinositol N-acetylglucosaminyltransferase subunit C

Name of this entry: PIG-C, Phosphatidylinositol glycan anchor biosynthesis, class C ortholog (H. sapiens) (Drosophila melanogaster).